(8Z,11Z,14Z)-eicosatrienamide + H2O = (8Z,11Z,14Z)-eicosatrienoate + NH4(+)
Rhea reaction RHEA:62996

Left side:
- (8Z,11Z,14Z)-eicosatrienamide [(8Z,11Z,14Z)-icosatrienamide]: CHEBI:146163; formula C20H35NO, charge 0; SMILES CCCCC/C=C\C/C=C\C/C=C\CCCCCCC(N)=O
- H2O [water]: CHEBI:15377; formula H2O, charge 0; SMILES O
Right side:
- (8Z,11Z,14Z)-eicosatrienoate [all-cis-icosa-8,11,14-trienoate]: CHEBI:71589; formula C20H33O2, charge -1; SMILES CCCCC/C=C\C/C=C\C/C=C\CCCCCCC(=O)[O-]
- NH4(+) [ammonium]: CHEBI:28938; formula H4N, charge 1; SMILES [NH4+]
Reaction SMILES (left to right): CCCCC/C=C\C/C=C\C/C=C\CCCCCCC(N)=O.[H]O[H]>>CCCCC/C=C\C/C=C\C/C=C\CCCCCCC(=O)[O-].[H][N+]([H])([H])[H]
Status: approved, chemically balanced.
Specific form of: a fatty acylamide + H2O = a fatty acid + NH4(+) (RHEA:63032)

Enzymes curated in Swiss-Prot (4 proteins, 4 organisms):
- Rattus norvegicus (Rat): Faah, Fatty-acid amide hydrolase 1 (P97612; physiological direction left-to-right; experimental; PMID:11128635)
- Homo sapiens (Human): FAAH, Fatty-acid amide hydrolase 1 (O00519; physiological direction left-to-right; by similarity)
- Mus musculus (Mouse): Faah, Fatty-acid amide hydrolase 1 (O08914; physiological direction left-to-right; by similarity)
- Sus scrofa (Pig): FAAH, Fatty-acid amide hydrolase 1 (Q9TUI8; physiological direction left-to-right; by similarity)

Literature: PMID:11128635
